Pathway: fatty acid biosynthesis
Organism: Rickettsia prowazekii (strain Madrid E)

Class: Lipid metabolism

Member: Acyl carrier protein, gene acpP (RP763), UniProt Q9ZCH9
  Location: Cytoplasm
  Function: Carrier of the growing fatty acid chain in fatty acid biosynthesis.
  Evidence for the pathway: by sequence model
Member: 3-oxoacyl-[acyl-carrier-protein] reductase FabG, gene fabG (RP762), UniProt P50941, EC 1.1.1.100
  a (3R)-hydroxyacyl-[ACP] + NADP(+) = a 3-oxoacyl-[ACP] + NADPH + H(+) [RHEA:17397]
  Function: Catalyzes the NADPH-dependent reduction of beta-ketoacyl-ACP substrates to beta-hydroxyacyl-ACP products, the first reductive step in the elongation cycle of fatty acid biosynthesis.
Member: Beta-ketoacyl-[acyl-carrier-protein] synthase III, gene fabH (RP772), UniProt Q9ZCH1, EC 2.3.1.180
  malonyl-[ACP] + acetyl-CoA + H(+) = 3-oxobutanoyl-[ACP] + CO2 + CoA [RHEA:12080]
  Location: Cytoplasm
  Function: Catalyzes the condensation reaction of fatty acid synthesis by the addition to an acyl acceptor of two carbons from malonyl-ACP. Catalyzes the first condensation reaction which initiates fatty acid synthesis and may therefore play a role in governing the total rate of fatty acid production. Possesses both acetoacetyl-ACP synthase and acetyl transacylase activities. Its substrate specificity determines the biosynthesis of branched-chain and/or straight-chain of fatty acids.
  Evidence for the pathway: by sequence model
Member: Enoyl-[acyl-carrier-protein] reductase [NADH] FabI, gene fabI (RP365), UniProt Q9ZDG4, EC 1.3.1.9
  a 2,3-saturated acyl-[ACP] + NAD(+) = a (2E)-enoyl-[ACP] + NADH + H(+) [RHEA:10240]
